tryptophan dehydrogenase
Rhea reaction RHEA:13473

Enzyme classification: EC 1.4.1.19, tryptophan dehydrogenase
Equation: L-tryptophan + NAD(+) + H2O = indole-3-pyruvate + NH4(+) + NADH + H(+)
Left side:
- L-tryptophan [L-tryptophan zwitterion]: CHEBI:57912; formula C11H12N2O2, charge 0; SMILES [NH3+][C@@H](Cc1c[nH]c2ccccc12)C(=O)[O-]
- NAD(+) [NAD(1−)]: CHEBI:57540; formula C21H26N7O14P2, charge -1; SMILES NC(=O)c1ccc[n+]([C@@H]2O[C@H](COP(=O)([O-])OP(=O)([O-])OC[C@H]3O[C@@H](n4cnc5c(N)ncnc54)[C@H](O)[C@@H]3O)[C@@H](O)[C@H]2O)c1
- H2O [water]: CHEBI:15377; formula H2O, charge 0; SMILES O
Right side:
- indole-3-pyruvate [3-(indol-3-yl)pyruvate]: CHEBI:17640; formula C11H8NO3, charge -1; SMILES O=C([O-])C(=O)Cc1c[nH]c2ccccc12
- NH4(+) [ammonium]: CHEBI:28938; formula H4N, charge 1; SMILES [NH4+]
- NADH [NADH(2−)]: CHEBI:57945; formula C21H27N7O14P2, charge -2; SMILES NC(=O)C1=CN([C@@H]2O[C@H](COP(=O)([O-])OP(=O)([O-])OC[C@H]3O[C@@H](n4cnc5c(N)ncnc54)[C@H](O)[C@@H]3O)[C@@H](O)[C@H]2O)C=CC1
- H(+) [hydron]: CHEBI:15378; formula H, charge 1; SMILES [H+]
Reaction SMILES (left to right): [NH3+][C@@H](CC1=CNC2=C1C=CC=C2)C(=O)[O-].NC(=O)C1=CC=C[N+]([C@@H]2O[C@H](COP(=O)([O-])OP(=O)([O-])OC[C@H]3O[C@@H](N4C=NC5=C4N=CN=C5N)[C@H](O)[C@@H]3O)[C@@H](O)[C@H]2O)=C1.[H]O[H]>>O=C([O-])C(=O)CC1=CNC2=C1C=CC=C2.[H][N+]([H])([H])[H].NC(=O)C1=CN([C@@H]2O[C@H](COP(=O)([O-])OP(=O)([O-])OC[C@H]3O[C@@H](N4C=NC5=C4N=CN=C5N)[C@H](O)[C@@H]3O)[C@@H](O)[C@H]2O)C=CC1.[H+]
Status: approved, chemically balanced.
Gene Ontology function: GO:0050363 L-tryptophan dehydrogenase [NAD(P)+] activity
Cross-references: MetaCyc N-METHYLALANINE-DEHYDROGENASE-RXN; KEGG R00675
Comment: Published in: Vackova, K., Mehta, A. and Kutacek, M. Tryptophan aminotransferase and tryptophan dehydrogenase - activities in some cell compartments of spinach leaves - the effect of calcium-ions on tryptophan dehydrogenase. Biol. Plant. 27 (1985) 154–158.
Specific form of: an L-alpha-amino acid + NAD(+) + H2O = a 2-oxocarboxylate + NH4(+) + NADH + H(+) (RHEA:10396)

Enzymes curated in Swiss-Prot (2 proteins, 2 organisms):
- Nostoc punctiforme: nptrpdh, L-tryptophan dehydrogenase (W8CV45; physiological direction left-to-right; experimental; PMID:24835098, PMID:27815281)
- Nostoc punctiforme (strain ATCC 29133 / PCC 73102): Npun_R1275, L-tryptophan dehydrogenase (B2IXH4; physiological direction left-to-right; experimental; PMID:18954141, PMID:25615944)
